Possible Homo sapiens genes, matched automatically to the figure's text: PAM, LRIT1, SHCBP1, LYST, UGT8, CYP2B6, MAX

Caption: Schematic representation of structural gene expression levels and metabolite content in the biosynthetic pathway of flavonoids in different coloured safflower
Paper: Integrated Genetic Diversity and Multi-Omics Analysis of Colour Formation in Safflower. Yonghua Qin, et al. Int J Mol Sci. 2025 Jan;26(2). PMC11765828, F6
Pathway figure: Integrated Genetic Diversity and Multi-Omics Analysis of Colour Formation in Safflower
